4-Carboxymethylenebut-2-en-4-olide (cpd02705) in ModelSEED biochemistry

formula C6H3O4, charge -1, mass 139.0; SMILES O=C([O-])/C=C1/C=CC(=O)O1; InChIKey AYFXPGXAZMFWNH-ARJAWSKDSA-M

Synonyms: cis-4-carboxymethylenebut-2-en-4-olide; cis-dienelactone; cis-4-Carboxymethylenebut-2-en-4-olide

KEGG C04431; MetaCyc 4-CARBOXYMETHYLENEBUT-2-EN-4-OLIDE

Formed in:
- 2-Chloro-5-oxo-2,5-dihydrofuran-2-acetate <=> H+ + Cl- + 4-Carboxymethylenebut-2-en-4-olide (rxn06711)
- 3-Chloro-cis,cis-muconate <=> Cl- + 4-Carboxymethylenebut-2-en-4-olide (rxn06910, EC 5.5.1.7)
Consumed in:
- H2O + 4-Carboxymethylenebut-2-en-4-olide <=> H+ + Maleylacetate (rxn02747, EC 3.1.1.45)
- H+ + 4-Carboxymethylenebut-2-en-4-olide => 2-Chloro-5-oxo-2,5-dihydrofuran-2-acetate (rxn03103)
- 4-Carboxymethylenebut-2-en-4-olide => 3-Chloro-cis,cis-muconate (rxn03692, EC 5.5.1.7)
- H+ + Cl- + 4-Carboxymethylenebut-2-en-4-olide <=> (+)-5-chloromuconolactone (rxn20846, EC 5.5.1.-)
- H+ + F- + 4-Carboxymethylenebut-2-en-4-olide <=> 5-Fluoromuconolactone (rxn20872, EC 5.5.1.-)